Reaction: Ursodeoxycholic acid 3-sulfate [side 1] = Ursodeoxycholic acid 3-sulfate [side 2]
Mass and charge balanced. Transport between compartments.
Compounds:
- Ursodeoxycholic acid 3-sulfate (MNXM1363638; chebi:89499), C24H40O7S, charge 0, SMILES C[C@H](CCC(=O)O)[C@H]1CC[C@H]2[C@@H]3[C@@H](O)CC4C[C@@H](OS(=O)(=O)O)CC[C@]4(C)[C@H]3CC[C@]12C

The same reaction in each source database:
- BiGG: Ursodeoxycholic acid 3-sulfate [model boundary] = Ursodeoxycholic acid 3-sulfate [cytosol]
- BiGG: Ursodeoxycholic acid 3-sulfate [model boundary] = Ursodeoxycholic acid 3-sulfate [extracellular]

Names: DM udca3s(c); EX udca3s(e)

Source identifiers: BiGG DM_udca3s_c, BiGG EX_udca3s_e
MetaNetX MNXR155965
